RHEA:79011: ent-beyerene synthase

Enzyme classification: EC 4.2.3.229, ent-beyerene synthase
Equation: ent-copalyl diphosphate = ent-beyerene + diphosphate
Participants:
- ent-copalyl diphosphate [5β,9α,10α-labda-8(20),13-dien-15-yl diphosphate(3−)]: CHEBI:58553; formula C20H33O7P2, charge -3; SMILES C=C1CC[C@@H]2C(C)(C)CCC[C@@]2(C)[C@@H]1CC/C(C)=C/COP(=O)([O-])OP(=O)([O-])[O-]
- ent-beyerene: CHEBI:229601; formula C20H32, charge 0; SMILES CC1(C)CCC[C@]2(C)[C@@H]1CC[C@@]13C=C[C@@](C)(CC[C@H]12)C3
- diphosphate [diphosphate(3−)]: CHEBI:33019; formula HO7P2, charge -3; SMILES O=P([O-])([O-])OP(=O)([O-])O
Reaction SMILES (left to right): [H][C@]12CCC(=C)[C@@H](CC/C(C)=C/COP(=O)([O-])OP(=O)([O-])[O-])[C@]1(C)CCCC2(C)C>>[H][C@@]12CC[C@]3(C)C=C[C@@]1(CC[C@]1([H])C(C)(C)CCC[C@@]21C)C3.O=P([O-])([O-])OP(=O)([O-])O
Status: approved, chemically balanced.
Cross-references: MetaCyc RXN-24272

Enzymes curated in Swiss-Prot (3 proteins, 3 organisms):
- Oryza sativa subsp. japonica (Rice): KSL2, Ent-beyerene synthase KSL2, chloroplastic (Q0JA81; physiological direction left-to-right; experimental; PMID:25824047)
- Physcomitrium patens (Spreading-leaved earth moss) (Physcomitrella patens): CPS/KS, Ent-kaurene synthase CPS/KS, chloroplastic (A5A8G0; physiological direction left-to-right; experimental; PMID:26248039)
- Ricinus communis (Castor bean): KSL4, Ent-beyerene synthase KSL4, chloroplastic (B9SIM3; physiological direction left-to-right; experimental; PMID:24810014)

Literature: PMID:26248039, PMID:25824047, PMID:24810014
